SynGO synapse annotation of Fubp1
Organism: Mus musculus
Type: Gene Ontology causal activity model
Rationale: The supplemental table S1 contains 1264 proteins identified in the PSD preparation (Synaptic junctional protein preparation). 13/4/2017 Pim - Found with 2 peptides and protein E-value of 2.3E-03.. Experimental description: Briefly adult mouse brains (2-16 months, 20 animals, 10 g wet weight) were homogenized ... p. 915

Annotated activities:
1. activity of Fubp1 [cell fractionation, mass spectrometry: PMID 16452087]
   occurs in: synapse (part of brain) [PMID 16452087]

Gene products: Fubp1